Compound: (3R)-2'-Hydroxyisoflavanone
KEGG compound C21739

[Properties]
Formula: C15H12O3
Exact mass: 240.0786
Mol weight: 240.25

[Reactions]
(4R)-4,2'-Dihydroxyisoflavan + NADP+ <=> (3R)-2'-Hydroxyisoflavanone + NADPH + H+ (R11877, EC 1.1.1.348)

[Comment]
Generic compound in reaction hierarchy

[Cross-references]
PubChem: 350078316
